# (Gal)3 (GlcNAc)5 (LFuc)1 (Man)3 (Neu5Ac)2
KEGG glycan G03665

[Properties]
Mass: 2735.5
Composition: (Gal)3 (GlcNAc)5 (LFuc)1 (Man)3 (Neu5Ac)2

[Cross-references]
CCSD
GlyTouCan: G59345UT
JCGGDB: JCGG-STR010341

[References]
Spellman MW et al. Carbohydrate structures of human tissue plasminogen activator expressed in Chinese hamster ovary cells. J Biol Chem 264:14100-11 (1989) PMID:2503511
